tfr1a (ZFIN:ZDB-GENE-041220-1)
Organism: Danio rerio
Type: Gene Ontology causal activity model

Annotated activities:
- tfr1a acts causally upstream of or within erythrocyte differentiation [PMID 15563524]
- tfr1a acts causally upstream of or within hemoglobin biosynthetic process [PMID 19047682]
- tfr1a acts causally upstream of or within intracellular iron ion homeostasis [PMID 15563524]
- tfr1a acts causally upstream of or within embryonic hemopoiesis [PMID 9007251]